Target family: Sphingosine kinase
Class: enzyme

Members:
sphingosine kinase 1: SPHK1 (sphingosine kinase 1)
sphingosine kinase 2: SPHK2 (sphingosine kinase 2)